# Daci_0595 regulon

Organism: Polaromonas sp. JS666
Source: RegPrecise 3
Regulator type: Transcription factor
Size: 12 genes in 1 operons
Method: comparative genomics reconstruction; positions are relative to the first gene's start codon

Regulated operons:
- PF01810-PF00892-CtesDRAFT_4179-Bpro_4237-Aave_4745-Bpro_4239-COG1167-Bpro_4241-phzF-Aave_4440-PF01810-Aave_4441. Site: TAAGTGTGCCG-(10)-CAATACAGTTT-(15)-CAACTGTATTG-(0)-GTAGTGTGCTG at -92 (score 17). Genes: PF01810 (Bpro_4234): Transporter, LysE family; PF00892 (Bpro_4235): Permease of the drug/metabolite transporter (DMT) superfamily; CtesDRAFT_4179 (Bpro_4236): antibiotic biosynthesis monooxygenase; Bpro_4237: hypothetical protein; Aave_4745 (Bpro_4238): ThiJ/PfpI family protein; Bpro_4239: hypothetical protein; COG1167 (Bpro_4240): Aspartate aminotransferase (AspB-4) (EC 2.6.1.1); Bpro_4241: Glutathione S-transferase domain protein; phzF (Bpro_4242): Phenazine biosynthesis protein PhzF; Aave_4440 (Bpro_4243): Riboflavin-specific deaminase; PF01810 (Bpro_4244): Transporter, LysE family; Aave_4441 (Bpro_4245): Pyridoxal-5'-phosphate-dependent enzyme, threonine dehydratase (EC 4.3.1.19).

Biological process: Metabolite transport
Regulator family: GntR/MocR
Regulator locus tag: Bpro_4233
Regulog: Daci_0595 - Comamonadaceae
